Pathway: Secondary metabolite biosynthesis
Organism: Gymnopilus junonius (Spectacular rustgill mushroom) (Gymnopilus spectabilis subsp. junonius)

Class: Secondary metabolite biosynthesis

Member: Methyltransferase/ribosomally synthesized type I borosin cyclic peptide precursor gjuMa, UniProt P9WEN0, EC 2.1.1.-
  Function: Fusion protein of the methyltransferase gjuM and the type I borosin core peptide; part of the gene cluster that mediates the biosynthesis of a type I borosin, a highly methylated cyclic peptide with potent biological activities (PubMed:31117659). Type I borosins derive from the C-terminus of the fusion protein, and it is the same protein that methylates its own C-terminus using S-adenosyl methionine (SAM) (PubMed:31117659). The C-terminus is subsequently cleaved off and macrocyclized by a prolyloligopeptidase to give the final product (By similarity).
  Evidence for the pathway: curator inference (PMID:31117659)
